Kinetic measurements of one enzymatic reaction
Homo sapiens: aldehyde dehydrogenase [NAD(P)+] (EC 1.2.1.5), ALDH3A1 (P30838). Source: Human aldehyde dehydrogenase 3A1 (ALDH3A1): biochemical characterization and immunohistochemical localization in the cornea (PMID 12943535).
  - forward direction; tissue corneal epithelium; rate law Michaelis-Menten; recombinant; pH 8, 25 °C; concentration(trans-2-Hexenal) 0 to 0.0015 M, Vmax 2.793e-05 ± 1.117e-06 mol s^-1 g^-1, concentration(NADP+) 0.0025 M, Km(trans-2-Hexenal) 0.000155 ± 2.6e-05 M

Reaction: H2O + NADP+ + trans-2-Hexenal <-> H+ + NADPH + trans-2-Hexenoic acid (SABIO-RK)